CellML model, repository ModelEngineering/ExplorerSB: Insulin receptor binding kinetics: modeling and simulation studies

Publication: PMID 10882558

This CellML model runs in both OpenCell and COR and represents the receptor aggregation model from the original published paper (equations 8-16). The units have been checked and they are consistent. In the absence of published initial conditions for x1-x9 arbitary values have been used. The simulation output from this model does not match the published paper.
ABSTRACT: Biological actions of insulin regulate glucose metabolism and other essential physiological functions. Binding of insulin to its cell surface receptor initiates signal transduction pathways that mediate cellular responses. Thus, it is of great interest to understand the mechanisms underlying insulin receptor binding kinetics. Interestingly, negative cooperative interactions are observed at high insulin concentrations while positive cooperativity may be present at low insulin concentrations. Clearly, insulin receptor binding kinetics cannot be simply explained by a classical bimolecular reaction. Mature insulin receptors have a dimeric structure capable of binding two molecules of insulin. The binding affinity of the receptor for the second insulin molecule is significantly lower than for the first bound insulin molecule. In addition, insulin receptor aggregation occurs in response to ligand binding and aggregation may also influence binding kinetics. In this study, we develop a mathematical model for insulin receptor binding kinetics that explicitly represents the divalent nature of the insulin receptor and incorporates receptor aggregation into the kinetic model. Model parameters are based upon published data where available. Computer simulations with our model are capable of reproducing both negative and positive cooperativity at the appropriate insulin concentrations. This model may be a useful tool for helping to understand the mechanisms underlying insulin receptor binding and the coupling of receptor binding to downstream signaling events.
The original paper reference is cited below:
Insulin receptor binding kinetics: modeling and simulation studies, Sumanas Wanant and Michael J. Quon, 2000, Journal of Theoretical Biology, 205, 355-364. PubMed ID: 10882558

Component x1
  values: x1 = 10 nanomolar
  d(x1)/dtime = k1_ * x3 - k1 * x1 * x2 + k2_ * x4 - k2 * x1 * x3 + k4_ * (x6 + x7) - k4 * x1 * (x5 + x9) + k5_ * (x7 + x8 + x9) - k5 * x1 * (x5 + x6 + x7)
  scatchard = (x3 + x4 + x7 + x8 + x9) / x1
Component x2
  values: x2 = 0.1 nanomolar
  d(x2)/dtime = k1_ * x3 - k1 * x1 * x2 + k3_ * (x5 + x9) - k3 * x2 * (x3 + x4)
Component x3
  values: x3 = 1 nanomolar
  d(x3)/dtime = k1 * x1 * x2 - k1_ * x3 + k2_ * x4 - k2 * x1 * x3 + k3_ * x5 - k3 * x2 * x3
Component x4
  values: x4 = 1 nanomolar
  d(x4)/dtime = k2 * x1 * x3 - k2_ * x4 + k3_ * x9 - k2 * x2 * x4
Component x5
  values: x5 = 1 nanomolar
  d(x5)/dtime = k3 * x2 * x3 - k3_ * x5 + k4_ * x6 - k4 * x1 * x5 + k5_ * x9 - k5 * x1 * x5
Component x6
  values: x6 = 1 nanomolar
  d(x6)/dtime = k4 * x1 * x5 - k4_ * x6 + k5_ * x7 - k5 * x1 * x6
Component x7
  values: x7 = 1 nanomolar
  d(x7)/dtime = k4 * x1 * x9 - k4_ * x7 + k5_ * (x8 - x7) + k5 * x1 * (x6 - x7)
Component x8
  values: x8 = 1 nanomolar
  d(x8)/dtime = k5 * x1 * x7 - k5_ * x8
Component x9
  values: x9 = 1 nanomolar
  d(x9)/dtime = k3 * x2 * x4 - k3_ * x9 + k4_ * x7 - k4 * x1 * x9 + k5 * x1 * x5 - k5_ * x9
Component rate_variables
  values: k1 = 1e+06 second order rate constant, k1_ = 0.0004 first order rate constant, k2 = 1e+06 second order rate constant, k2_ = 0.04 first order rate constant, k3 = 1e+06 second order rate constant, k3_ = 0.0004 first order rate constant, k4 = 1e+06 second order rate constant, k4_ = 0.0004 first order rate constant, k5 = 1e+07 second order rate constant, k5_ = 0.004 first order rate constant